RHEA:83667: amikacin + ATP = 4'-adenylylamikacin + diphosphate

Left side:
- amikacin [amikacin(4+)]: CHEBI:84739; formula C22H47N5O13, charge 4; SMILES [NH3+]CC[C@H](O)C(=O)N[C@@H]1C[C@H]([NH3+])[C@@H](O[C@H]2O[C@H](C[NH3+])[C@@H](O)[C@H](O)[C@H]2O)[C@H](O)[C@H]1O[C@H]1O[C@H](CO)[C@@H](O)[C@H]([NH3+])[C@H]1O
- ATP [ATP(4−)]: CHEBI:30616; formula C10H12N5O13P3, charge -4; SMILES Nc1ncnc2c1ncn2[C@@H]1O[C@H](COP(=O)([O-])OP(=O)([O-])OP(=O)([O-])[O-])[C@@H](O)[C@H]1O
Right side:
- 4'-adenylylamikacin [4'-adenylylamikacin(3+)]: CHEBI:233200; formula C32H58N10O19P, charge 3; SMILES Nc1ncnc2c1ncn2[C@@H]1O[C@H](COP(=O)([O-])O[C@H]2[C@H](O)[C@@H](O)[C@@H](O[C@H]3[C@H](O)[C@@H](O[C@H]4O[C@H](CO)[C@@H](O)[C@H]([NH3+])[C@H]4O)[C@H](NC(=O)[C@@H](O)CC[NH3+])C[C@@H]3[NH3+])O[C@@H]2C[NH3+])[C@@H](O)[C@H]1O
- diphosphate [diphosphate(3−)]: CHEBI:33019; formula HO7P2, charge -3; SMILES O=P([O-])([O-])OP(=O)([O-])O
Reaction SMILES (left to right): [NH3+]CC[C@H](O)C(=O)N[C@@H]1C[C@H]([NH3+])[C@@H](O[C@H]2O[C@H](C[NH3+])[C@@H](O)[C@H](O)[C@H]2O)[C@H](O)[C@H]1O[C@H]1O[C@H](CO)[C@@H](O)[C@H]([NH3+])[C@H]1O.NC1=NC=NC2=C1N=CN2[C@@H]1O[C@H](COP(=O)([O-])OP(=O)([O-])OP(=O)([O-])[O-])[C@@H](O)[C@H]1O>>NC1=NC=NC2=C1N=CN2[C@@H]1O[C@H](COP(=O)([O-])O[C@H]2[C@H](O)[C@@H](O)[C@@H](O[C@H]3[C@H](O)[C@@H](O[C@H]4O[C@H](CO)[C@@H](O)[C@H]([NH3+])[C@H]4O)[C@H](NC(=O)[C@@H](O)CC[NH3+])C[C@@H]3[NH3+])O[C@@H]2C[NH3+])[C@@H](O)[C@H]1O.O=P([O-])([O-])OP(=O)([O-])O
Status: approved, chemically balanced.

Enzymes curated in Swiss-Prot (2 proteins, 2 organisms):
- Staphylococcus aureus: knt, Aminoglycoside nucleotidyltransferase (4') (P05057; physiological direction left-to-right; experimental; PMID:21040710)
- Bacillus sp: knt, Aminoglycoside nucleotidyltransferase (4') (P05058; by similarity)

Literature: PMID:21040710
